A biochemical reaction

[Equation]
Molybdoenzyme molybdenum cofactor + L-Cysteine + Reduced acceptor + H+ <=> Thio-molybdenum cofactor + L-Alanine + H2O + Acceptor

[Compounds]
  H2O (C00001, H2O)
  Acceptor (C00028)
  Reduced acceptor (C00030)
  L-Alanine (C00041, C3H7NO2)
  H+ (C00080, H)
  L-Cysteine (C00097, C3H7NO2S)
  Molybdoenzyme molybdenum cofactor (C18237, C10H12MoN5O8PS2)
  Thio-molybdenum cofactor (C21486, C10H12MoN5O7PS3)

[Pathways]
  Folate biosynthesis (map00790)
  Metabolic pathways (map01100)

The reaction described above: L-cysteine:molybdenum cofactor sulfurtransferase
KEGG reaction R11583

[Enzymes]
  molybdenum cofactor sulfurtransferase (EC 2.8.1.9)

[Orthologs]
  molybdenum cofactor sulfurtransferase (ABA3, K15631): human MOCOS; Arabidopsis ABA3

[Cross-references]
  RHEA: 42639
